Organism: Neisseria meningitidis serogroup A / serotype 4A (strain DSM 15465 / Z2491)

Member: Cysteine desulfurase IscS, gene iscS (NMA1594), UniProt Q9JTX0, EC 2.8.1.7
  (sulfur carrier)-H + L-cysteine = (sulfur carrier)-SH + L-alanine [RHEA:43892]
  Cofactors: pyridoxal 5'-phosphate
  Location: Cytoplasm
  Function: Master enzyme that delivers sulfur to a number of partners involved in Fe-S cluster assembly, tRNA modification or cofactor biosynthesis. Catalyzes the removal of elemental sulfur atoms from cysteine to produce alanine. Functions as a sulfur delivery protein for Fe-S cluster synthesis onto IscU, an Fe-S scaffold assembly protein, as well as other S acceptor proteins.
  Evidence for the pathway: by sequence model

Pathway: iron-sulfur cluster biosynthesis (cofactor biosynthesis) in Neisseria meningitidis serogroup A / serotype 4A (strain DSM 15465 / Z2491).
